Type: protein
Organism: Homo sapiens

Curated causal relations that act on it:
- BAK1 (Bcl-2 homologous antagonist/killer) up-regulates [this protein] (indirect).
  Evidence (PMID 12941691; Homo sapiens): We show that the mitochondrial outer-membrane permeabilization induced by bax-, tbid- or bax/bak-dependent pro-apoptotic drugs results in the release of cytochrome c, smac/diablo and htra2/omi, but that subsequent caspase activation is required to induce the translocation of [this protein] in addition to aif into the cytosol.
- BIRC2 (Baculoviral IAP repeat-containing protein 2) up-regulates the activity of [this protein] by ubiquitination.
  Evidence (PMID 25139236; Homo sapiens): Alternatively, cIAP1 may mediate a vital function of [this protein] other than cell death. Cellular inhibitor of apoptosis protein 1 ubiquitinates endonuclease G but does not affect endonuclease G-mediated cell death.

Regulated entity: ENDOG
Identifier: Q14249
Protein name: Endonuclease G, mitochondrial